Organism: Neisseria meningitidis serogroup C / serotype 2a (strain ATCC 700532 / DSM 15464 / FAM18)

Sub-pathway: (R)-lactate from methylglyoxal
Step 2 of 2: Hydroxyacylglutathione hydrolase, gene gloB (NMC1973), UniProt A1KW76, EC 3.1.2.6
  an S-(2-hydroxyacyl)glutathione + H2O = a 2-hydroxy carboxylate + glutathione + H(+) [RHEA:21864]
  Cofactors: Zn(2+)
  Function: Thiolesterase that catalyzes the hydrolysis of S-D-lactoyl-glutathione to form glutathione and D-lactic acid.
  Evidence for the pathway: by sequence model

Pathway: methylglyoxal degradation (secondary metabolite metabolism) in Neisseria meningitidis serogroup C / serotype 2a (strain ATCC 700532 / DSM 15464 / FAM18).
